Subunit: FOXO3
Organism: Homo sapiens

Complexes listed under this subunit:
1. FOXO3 x2 [PDB; PDB:2uzk]